ciclesonide
Homo sapiens, Comparative Toxicogenomics Database, MeSH C120481

Ciclesonide results in increased expression of protein:
- ABCB1 (PMID 22464980)

Interactions in context:
- ciclesonide binds to and results in decreased activity of AR protein (PMID 25752796)
- ciclesonide binds to and results in increased activity of AR protein (PMID 25752796)
- ciclesonide binds to and results in decreased activity of ESR1 protein (PMID 25752796)
- ciclesonide binds to and results in increased activity of PGR protein (PMID 25752796)
